Organism: Homo sapiens
Source: PhosphoSitePlus regulatory sites

Modified sites with a known effect (18):
- Y74 phosphorylation: YDLKLQEyQSAIKVE | domain PPARgamma_N | function: protein degradation; molecular association, regulation; ubiquitination | process: carcinogenesis, induced; cell growth, induced; apoptosis, inhibited; signaling pathway regulation | protein binding: MDM2 (induced) | note: Y74 mutant inhibits EGFR/NFkB signaling-mediated gene expression | PMID 26718225
- Y78 phosphorylation: SSISTPHyEDIPFTR | domain PPARgamma_N | function: protein stabilization; ubiquitination | process: cell differentiation, induced; transcription, induced | protein binding: PGC-1 alpha (induced) | note: inhibits ubiquitination | PMID 25368164
- K79 sumoylation: QEYQSAIkVEPASPP | domain PPARgamma_N | process: carcinogenesis, inhibited; cell growth, inhibited; transcription, altered | PMID 26244663
- S84 phosphorylation: AIKVEPAsPPYYSEK | process: cell growth, induced; transcription, induced | note: promoter of PFKFB4 | PMID 27769068
- Y102 phosphorylation: YDLKLQEyQSAIKVE | domain PPARgamma_N | function: protein stabilization; ubiquitination | process: cell differentiation, induced; transcription, induced | protein binding: PGC-1 alpha (induced) | note: inhibits ubiquitination | PMID 25368164
- K107 sumoylation: QEYQSAIkVEPASPP | domain PPARgamma_N | function: protein degradation | process: cell differentiation, inhibited; carcinogenesis, inhibited; cell growth, inhibited; transcription, induced; transcription, altered; transcription, inhibited | note: transcription of a subset of PPAR-gamma target genes involved in lipid metabolism | PMID 15229330; 15507114; 25409419; 26244663; 29137280
- S112 phosphorylation: AIKVEPAsPPYYSEK | function: sumoylation; protein degradation | process: cell differentiation, altered; carcinogenesis, induced; signaling pathway regulation; transcription, inhibited; transcription, altered; cell growth, altered | PMID 11733495; 15507114; 16574647; 25409419; 26670611; 27687725; 34731634; 36139700; 37355990; 9030579; 9099735
- T166 phosphorylation: CKGFFRRtIRLKLIY | function: molecular association, regulation; protein conformation | process: cell differentiation, altered; transcription, inhibited | protein binding: PRDM16 (disrupted); PGC-1 alpha (disrupted) | other binding: DNA (disrupted) | PMID 36329235
- K184 ubiquitylation: DLNCRIHkKSRNKCQ | domain zf-C4 | function: protein degradation; intracellular localization | process: cell differentiation, inhibited | PMID 24336050
- K185 ubiquitylation: LNCRIHKkSRNKCQY | domain zf-C4 | function: protein degradation; intracellular localization | process: cell differentiation, inhibited | PMID 24336050
- K240 acetylation: ARAILTGkTTDKSPF | process: transcription, induced | PMID 28416226
- R240 dimethylation: NPESADLrALAKHLY | function: intracellular localization | process: transcription, induced | note: PRMT4-mediated iWAT browning; Recruits PRDM16 to induce the thermogenic transcriptome | PMID 37216643
- S245 phosphorylation: TGKTTDKsPFVIYDM | function: protein conformation | PMID 25954810
- K265 acetylation: GEDKIKFkHITPLQE | process: transcription, induced | PMID 28416226
- S273 phosphorylation: TGKTTDKsPFVIYDM | function: molecular association, regulation; activity, inhibited | process: carcinogenesis, induced; cell differentiation, induced; apoptosis, inhibited; transcription, induced; transcription, altered; transcription, inhibited | protein binding: PGC-1 alpha (disrupted); SMRT (induced); N-CoR1 (induced); SRC-2 (disrupted) | PMID 26670611; 26740599; 33329381; 36214635; 36841479
- K367 sumoylation: FGDFMEPkFEFAVKF | domain Hormone_recep | process: carcinogenesis, inhibited; cell growth, inhibited; transcription, altered | PMID 26244663
- K382 acetylation: FMTREFLkSLRKPFG | process: transcription, altered | note: affects lipid accumulation in adipocytes, PPAR-gamma K382Q mutant overexpression led to the reduced expression of several PPAR-gamma target genes | PMID 33955199
- K395 sumoylation: FGDFMEPkFEFAVKF | domain Hormone_recep | process: carcinogenesis, inhibited; cell growth, inhibited; transcription, induced; transcription, altered | note: transcription of a subset of PPAR-gamma target genes involved in lipid metabolism | PMID 25409419; 26244663; 29137280

Protein: PPARG (peroxisome proliferator activated receptor gamma)
Protein type: DNA-binding; Nuclear receptor; Transcription factor
UniProt: P37231
